# alpha-(1->3)-L-fucosyltransferase
KEGG reaction R13173

Equation:
Type II A antigen + GDP-L-fucose <=> III3,IV2Fuca,IV3GalNAca-nLc4-Cer + GDP

Pathways:
* Glycosphingolipid biosynthesis - lacto and neolacto series (map00601)
* Metabolic pathways (map01100)

Enzymes:
* 3-galactosyl-N-acetylglucosaminide 4-alpha-L-fucosyltransferase (EC 2.4.1.65)

Orthologs:
* galactoside 3(4)-fucosyltransferase 3 (FUT3, K00716): human FUT3
